One subsystem of Haiman2020 - Full Kinase Regulatory Model of Erythrocyte Glycolysis (BioModels MODEL2012150001), a genome-scale metabolic model of an unnamed organism: 10 reactions.

reaction | equation | compartment | EC | gene rule | PMID
pyk_R0-pep binding | PYK (pyk_R0_c) + Phosphoenolpyruvate <-> PYK-pep complex | cytosol | - | - | -
pyk_R0_A-pep binding | Phosphoenolpyruvate + PYK-adp complex <-> PYK-adp-pep complex | cytosol | - | - | -
pyk_R1-pep binding | Phosphoenolpyruvate + PYK-fdp complex (pyk_R1_c) <-> PYK-pep-fdp complex (pyk_R1_P_c) | cytosol | - | - | -
pyk_R1_A-pep binding | Phosphoenolpyruvate + PYK-adp-fdp complex (pyk_R1_A_c) <-> PYK-adp-pep-fdp complex (pyk_R1_AP_c) | cytosol | - | - | -
pyk_R2-pep binding | Phosphoenolpyruvate + PYK-fdp complex (pyk_R2_c) <-> PYK-pep-fdp complex (pyk_R2_P_c) | cytosol | - | - | -
pyk_R2_A-pep binding | Phosphoenolpyruvate + PYK-adp-fdp complex (pyk_R2_A_c) <-> PYK-adp-pep-fdp complex (pyk_R2_AP_c) | cytosol | - | - | -
pyk_R3-pep binding | Phosphoenolpyruvate + PYK-fdp complex (pyk_R3_c) <-> PYK-pep-fdp complex (pyk_R3_P_c) | cytosol | - | - | -
pyk_R3_A-pep binding | Phosphoenolpyruvate + PYK-adp-fdp complex (pyk_R3_A_c) <-> PYK-adp-pep-fdp complex (pyk_R3_AP_c) | cytosol | - | - | -
pyk_R4-pep binding | Phosphoenolpyruvate + PYK-fdp complex (pyk_R4_c) <-> PYK-pep-fdp complex (pyk_R4_P_c) | cytosol | - | - | -
pyk_R4_A-pep binding | Phosphoenolpyruvate + PYK-adp-fdp complex (pyk_R4_A_c) <-> PYK-adp-pep-fdp complex (pyk_R4_AP_c) | cytosol | - | - | -

Subsystem: PYK pep c binding